Reaction: Benzoyl-CoA + Serotonin <-> Coenzyme A + N-Benzoylserotonin (SABIO-RK)
MetaNetX Reaction: MNXR172606

Oryza sativa: Acyltransferases (EC 2.3.1), TBT2 (Q2R0J4). Source: Evolutionarily Distinct BAHD N-Acyltransferases Are Responsible for Natural Variation of Aromatic Amine Conjugates in Rice (PMID 27354554).
  Serotonin + Benzoyl-CoA => Coenzyme A + N-Benzoylserotonin; tissue seed; rate law Michaelis-Menten; recombinant; pH 7.4, 37 °C; concentration(Serotonin) 0 to 0.0008 M, kcat 0.7 ± 0.12 s^-1, kcat/Km(Serotonin) 1.5e+04 M^-1 s^-1, Km(Serotonin) 3.75e-05 ± 6.1e-06 M, concentration(Benzoyl-CoA) 0.0005 M